Pathway figure: Review of the Potential Effects of Melatonin in Compromised Mitochondrial Redox Activities in Elderly Patients With COVID-19
Paper: A Review of the Potential Effects of Melatonin in Compromised Mitochondrial Redox Activities in Elderly Patients With COVID-19. Wen-Lin Su, et al. Front Nutr. 2022;9:865321. PMC9251345, F5
Possible Homo sapiens genes, matched automatically to the figure's text: OPA1, FIS1, PINK1, ATG7, AIP, ALG12, ALG10, ATG5, BAX, ALG14, APAF1, DIABLO, HTRA2, ENDOG

Caption: Severe acute respiratory syndrome coronavirus 2 affects mitochondrial dynamics, mitophagy, and apoptosis. (A) Mitochondrial fusion is mediated by mitochondrial dynamin-related guanosine triphosphatases, which include mitochondrial fusion proteins 1 and 2. Melatonin downregulates Drp1 expression and suppresses mitochondrial fission. (B) Viral protein and open reading frame may induce mitochondria apoptosis. Melatonin may modulate processes associated with apoptosis, which reduces viral spread. (C) Coronaviruses can alter mitochondrial dynamics and the status of mitochondrial autophagy to promote interference with the normal antiviral signaling pathway of cells and maintain infection. Melatonin may promote mitophagy via LC3II, autophagosome-lysosome fusion, and E3-like complex.
